Btd, Biotinidase (Drosophila melanogaster)

Lipid-related gene in the LIPID MAPS Proteome Database (LMP008848). Gene ID 31552. UniProt Q9W430.

Synonyms: BTD; CG3599; CT12113; Dmel\CG3599
Map Location: 5E1-5E1
GO function: hydrolase activity, acting on carbon-nitrogen (but not peptide) bonds, in linear amides (IEA)
GO process: histone biotinylation (IMP); nitrogen compound metabolic process (IEA); peptidyl-lysine biotinylation (IMP); response to heat (IMP)
Domains: Biotinidase, eukaryotic; Carbon-nitrogen hydrolase